Regulon: Fur regulon
Organism: Oceanobacillus iheyensis HTE831
Source: RegPrecise 3
Regulator type: Transcription factor
Regulation mode: repressor
Size: 22 genes in 11 operons
Method: comparative genomics reconstruction; positions are relative to the first gene's start codon
Biological process: Iron homeostasis
Effector: Iron ion, (Fe2+)
Regulator family: FUR
Regulator locus tag: OB1849
Regulog: Fur - Bacillales

Regulated operons:
Operon yusV
  Site: ATTGAAAATTATTATCATT at -93 (score 6.3)
  yusV (OB0450): Iron(III)-siderophore transporter (ATP binding component)
Operon yumC
  Site: TATCATTTTCATTATCAAT at -324 (score 5)
  yumC (OB2351): Ferredoxin--NADP reductase 2
Operon yfhC
  Site: ATTGATAATAATTATCAAT at -41 (score 6.5)
  yfhC (OB0528): Putative nitroreductase family protein
Operon yclN-yclO-yclP
  Sites: CTTAATAATGATAATCATT at -61 (score 5.2); AATGATAATCATTTTCAAT at -55 (score 6.5)
  yclN (OB0539): Iron compound ABC uptake transporter permease protein
  yclO (OB0540): Iron compound ABC uptake transporter permease protein
  yclP (OB0541): Iron compound ABC uptake transporter ATP-binding protein
Operon OB0259
  Site: ATTGATAATGATTATCATT at -89 (score 6.7)
  OB0259: Iron ABC transporter permease
Operon OB0259
  Site: ATTGATAATGATTATCATT at -55 (score 6.7)
  OB0259 (OB3390): Iron ABC transporter permease
Operon fur
  Site: TATTATAATTATTATAATT at -96 (score 4.8)
  fur (OB1849): Transcriptional regulator for iron transport and metabolism, Fur family
Operon fhuB-fhuG
  Site: AATGATAATCACTTTCAAT at -163 (score 6)
  fhuB (OB0452): Ferrichrome transport system permease protein FhuB (TC 3.A.1.14.3)
  fhuG (OB0453): Ferrichrome transport system permease protein FhuG
Operon feuA-feuB-fecC-fecE-besA
  Site: ATTGAGAATCATTATCAAT at -55 (score 6.4)
  feuA (OB0710): Fe3+-bacillibactin ABC transporter substrate-binding protein
  feuB (OB0709): Fe3+-bacillibactin ABC transporter permease
  fecC (OB0708): Iron(III) dicitrate transport system permease protein
  fecE (OB0707): Iron(III) dicitrate transport ATP-binding protein
  besA (OB0706): Trilactone hydrolase [bacillibactin] siderophore
Operon dhbA-dhbC-dhbE-dhbB-dhbF
  Sites: AATGATAATCATTATCATT at -107 (score 6.7); ATTGAGAATGATTATCAAT at -37 (score 6.4)
  dhbA (OB0954): 2,3-dihydro-2,3-dihydroxybenzoate dehydrogenase (EC 1.3.1.28)
  dhbC (OB0955): Isochorismate synthase (EC 5.4.4.2)
  dhbE (OB0956): 2,3-dihydroxybenzoate-AMP ligase (EC 2.7.7.58)
  dhbB (OB0957): Isochorismatase (EC 3.3.2.1)
  dhbF (OB0958): Siderophore 2,3-dihydroxybenzoate-glycine-threonine trimeric ester bacillibactin synthetase
Operon yclQ
  Sites: ATTGATAATGATTATCATT at -56 (score 6.7); AATGATTATCATTATCAAT at -50 (score 6.4)
  yclQ (OB0542): Iron compound ABC uptake transporter substrate-binding protein
